Proposed model of the effect of koumine (KM) on reactive oxygen species (ROS)/NFKB/nod-like receptor NOD-like receptor protein 3 (NLRP3) signaling
Koumine Suppresses IL-1β Secretion and Attenuates Inflammation Associated With Blocking ROS/NF-κB/NLRP3 Axis in Macrophages. Yufei Luo, et al. Front Pharmacol. 2020;11:622074. PMC7851739, F8

Proposed model of the effect of koumine (KM) on reactive oxygen species (ROS)/NF-κB/nod-like receptor NOD-like receptor protein 3 (NLRP3) signaling. The NLRP3 inflammasome can be activated by multiple stimuli. The priming step or “signal 1” is mediated by TLR agonists such as LPS, which results in NF-κB-dependent upregulation of NLRP3 and pro-IL-1β expression. The assembly step or “signal 2” mediated by stimulation with numerous pathogen-associated molecular patterns (PAMPs) or danger-associated molecular patterns (DAMPs), such as ATP, nigericin and MSU, promotes ASC oligomerization, leading to activation of the NLRP3 inflammasome complex. The stimulation of cells with LPS, ATP, nigericin or MSU leads to ROS production and activates both the priming and assembly steps, which ultimately leads to NLRP3 inflammasome activation. The activated NLRP3 inflammasome then cleaves pro-caspase-1 into activated caspase-1 and thereby promotes mature IL-1β secretion. KM inhibits NLRP3 inflammasome activation associated with regulating the ROS/NF-κB/NLRP3 pathway and consequently suppresses IL-1β production.
